EC 1.4.1.4: glutamate dehydrogenase (NADP+) (BRENDA) (part 6 of 6)

Ballester-Tomas, L.; Randez-Gil, F.; Perez-Torrado, R.; Prieto, J.A. Redox engineering by ectopic expression of glutamate dehydrogenase genes links NADPH availability and NADH oxidation with cold growth in Saccharomyces cerevisiae (2015), Microb. Cell Fact., 14, 100 .
Organisms: Saccharomyces cerevisiae
Protein: GDH1 (P07262)
Function: physiological function (a high-copy number of the GDH2-encoded NADH-specific glutamate dehydrogenase gene stimulates growth at 15°C, while overexpression of NADPH-specific GDH1 has detrimental effects. Cells overexpressing GDH1 still display a cold-sensitive phenotype in presence of tryptophan or nictotinic acid in the medium. Total cellular NAD levels are a limiting factor for growth at low temperature in Saccharomyces cerevisiae)
Names used: GDH1

Downes, D.J.; Davis, M.A.; Kreutzberger, S.D.; Taig, B.L.; Todd, R.B. Regulation of the NADP-glutamate dehydrogenase gene gdhA in Aspergillus nidulans by the Zn(II)2Cys6 transcription factor LeuB (2013), Microbiology, 159, 2467-2480 .
Organisms: Aspergillus nidulans, Aspergillus nidulans ATCC 38163
Protein: gdhA (P18819) [Aspergillus nidulans, Aspergillus nidulans ATCC 38163]
Expression: presence of leucine regulates the levels of NADP-GDH activity and gdhA expression. Leucine regulation of gdhA requires a functional LeuB with an intact Zn(II)2Cys6 DNA-binding domain [Aspergillus nidulans]
Names used: GdhA [Aspergillus nidulans]

Campero-Basaldua, C.; Quezada, H.; Riego-Ruiz, L.; Marquez, D.; Rojas, E.; Gonzalez, J.; El-Hafidi, M.; Gonzalez, A. Diversification of the kinetic properties of yeast NADP-glutamate-dehydrogenase isozymes proceeds independently of their evolutionary origin (2017), MicrobiologyOpen, 6, e00419 .
Organisms: Lachancea kluyveri, Saccharomyces cerevisiae, Saccharomyces cerevisiae CLA1
Substrates and products: 2-oxoglutarate + NH3 + NADPH + H+ <=> L-glutamate + H2O + NADP+ [Saccharomyces cerevisiae, Lachancea kluyveri, Saccharomyces cerevisiae CLA1]; L-glutamate + H2O + NADP+ <=> 2-oxoglutarate + NH3 + NADPH + H+ [Saccharomyces cerevisiae, Lachancea kluyveri, Saccharomyces cerevisiae CLA1]
KM: 0.042 mM for NADPH (isoform Gdh3, pH 7.5, 30°C) [Saccharomyces cerevisiae]; 0.045 mM for NADPH (isoform Gdh1, pH 7.5, 30°C) [Saccharomyces cerevisiae]; 0.046 mM for NADPH (pH 7.5, 30°C) [Lachancea kluyveri]; 0.31 mM for 2-oxoglutarate (isoform Gdh1, pH 5.8, 30°C) [Saccharomyces cerevisiae]; 0.34 mM for 2-oxoglutarate (pH 5.8, 30°C) [Lachancea kluyveri]; 0.37 mM for 2-oxoglutarate (isoform Gdh1, pH 7.5, 30°C) [Saccharomyces cerevisiae]; 0.4 mM for 2-oxoglutarate (isoform Gdh3, pH 7.5, 30°C) [Saccharomyces cerevisiae]; 0.46 mM for 2-oxoglutarate (pH 7.5, 30°C) [Lachancea kluyveri]; 1.48 mM for 2-oxoglutarate (isoform Gdh3, S0.5 value, Hill coefficient 2.4, pH 5.8, 30°C) [Saccharomyces cerevisiae]; 6.9 mM for NH3 (isoform Gdh3, pH 7.5, 30°C) [Saccharomyces cerevisiae]; 7.4 mM for NH3 (pH 7.5, 30°C) [Lachancea kluyveri]; 8.6 mM for NH3 (isoform Gdh1, pH 7.5, 30°C) [Saccharomyces cerevisiae]
kcat: 10 s-1 for 2-oxoglutarate (pH 5.8, 30°C) [Lachancea kluyveri]; 12 s-1 for 2-oxoglutarate (isoform Gdh1, pH 5.8, 30°C) [Saccharomyces cerevisiae]; 13 s-1 for 2-oxoglutarate (isoform Gdh1, pH 7.5, 30°C) [Saccharomyces cerevisiae]; 13 s-1 for 2-oxoglutarate (isoform Gdh3, pH 5.8, 30°C) [Saccharomyces cerevisiae]; 14 s-1 for 2-oxoglutarate (isoform Gdh3, pH 7.5, 30°C) [Saccharomyces cerevisiae]; 20 s-1 for 2-oxoglutarate (pH 7.5, 30°C) [Lachancea kluyveri]
Names used: GDH1 [Lachancea kluyveri]

Campero-Basaldua, C.; Quezada, H.; Riego-Ruiz, L.; Marquez, D.; Rojas, E.; Gonzalez, J.; El-Hafidi, M.; Gonzalez, A. Diversification of the kinetic properties of yeast NADP-glutamate-dehydrogenase isozymes proceeds independently of their evolutionary origin (2017), MicrobiologyOpen, 6, doi: 10.1002/mbo3.419.
Organisms: Kluyveromyces lactis
Substrates and products: 2-oxoglutarate + NH3 + NADPH + H+ <=> L-glutamate + H2O + NADP+; L-glutamate + H2O + NADP+ <=> 2-oxoglutarate + NH3 + NADPH + H+
KM: 0.039 mM for NADPH (S0.5 value, Hill coefficient 1.8, pH 7.5, 30°C); 1.95 mM for 2-oxoglutarate (S0.5 value, Hill coefficient 4, pH 5.8, 30°C); 3.61 mM for 2-oxoglutarate (S0.5 value, Hill coefficient 4.4, pH 7.5, 30°C); 21.4 mM for NH3 (S0.5 value, Hill coefficient 2.7, pH 7.5, 30°C)
kcat: 6 s-1 for 2-oxoglutarate (pH 5.8, 30°C); 21 s-1 for 2-oxoglutarate (pH 7.5, 30°C)
Names used: GDH1

Zhang, H.; Liang, C.; Aoki, N.; Kawai, K.; Takane, K.; Ohsugi, R. Introduction of a fungal NADP(H)-dependent glutamate dehydrogenase (gdhA) improves growth, grain weight and salt resistance by enhancing the nitrogen uptake efficiency in forage rice (2016), Plant Prod. Sci., 19, 267-278 .
Organisms: Aspergillus niger
Function: physiological function (expression in Oryza sativa. At the seedling stage, the leaf area and shoot and root dry weights of the high gdhA-expressors are higher than those of control plants under both high (high N) and low nitrogen (low N) conditions. The net photosynthesis rate at the heading stage is higher in transgenic than in control leaves. Under both high and low N conditions, the nitrogen contents in the shoots and roots, at seedling and grain-harvest stages, are significantly higher in high gdhA-expressors than in control plants. At the harvest stage, the high gdhA-expressors exhibit greater panicle and spikelet numbers per plant compared with control plants, resulting in higher grain weight. In addition, gdhA expression in forage rice significantly enhances their tolerance to salt stress compared to control plants)
Application: agriculture (expression in Oryza sativa. At the seedling stage, the leaf area and shoot and root dry weights of the high gdhA-expressors are higher than those of control plants under both high (high N) and low nitrogen (low N) conditions. The net photosynthesis rate at the heading stage is higher in transgenic than in control leaves. Under both high and low N conditions, the nitrogen contents in the shoots and roots, at seedling and grain-harvest stages, are significantly higher in high gdhA-expressors than in control plants. At the harvest stage, the high gdhA-expressors exhibit greater panicle and spikelet numbers per plant compared with control plants, resulting in higher grain weight. In addition, gdhA expression in forage rice significantly enhances their tolerance to salt stress compared to control plants)
Names used: GdhA

Walvekar, A.S.; Choudhury, R.; Punekar, N.S. Mixed disulfide formation at Cys141 leads to apparent unidirectional attenuation of Aspergillus niger NADP-glutamate dehydrogenase activity (2014), PLoS ONE, 9, e101662 .
Organisms: Aspergillus niger
Protein: B6V7E4
Substrates and products: L-glutamate + H2O + NADP+ -> 2-oxoglutarate + NH3 + NADPH + H+
Inhibitors (-): 2-hydroxyethyl disulfide (attenuation of reductive amination (forward) activity but a negligible effect on oxidative deamination (reverse) activity); cystine (strongly and selectively inhibits the reductive amination reaction); not inhibitory/activating: oxidized glutathione
KM: 0.011 mM for NADPH (wild-type, pH 8.0, temperature not specified in the publication); 0.017 mM for NADP+ (wild-type, pH 9.3, temperature not specified in the publication); 0.022 mM for NADP+ (wild-type inactivated by 2-hydroxyethyl disulfide, pH 9.3, temperature not specified in the publication); 0.023 mM for NADPH (recombinant wild-type, pH 8.0, temperature not specified in the publication); 0.028 mM for NADP+ (recombinant wild-type, pH 9.3, temperature not specified in the publication); 0.044 mM for NADPH (wild-type inactivated by 2-hydroxyethyl disulfide, pH 8.0, temperature not specified in the publication); 1.05 mM for NH3 (wild-type, pH 8.0, temperature not specified in the publication); 1.1 mM for NH3 (recombinant wild-type, pH 8.0, temperature not specified in the publication); 1.2 mM for NH3 (mutant C141S, pH 8.0, temperature not specified in the publication); 2.6 mM for NH3 (wild-type inactivated by 2-hydroxyethyl disulfide, pH 8.0, temperature not specified in the publication); 4 mM for 2-oxoglutarate (mutant C141S, S0.5 value, Hill coefficient 2.3, pH 8.0, temperature not specified in the publication); 4.78 mM for 2-oxoglutarate (wild-type, S0.5 value, Hill coefficient 3.2, pH 8.0, temperature not specified in the publication); 5.7 mM for 2-oxoglutarate (recombinant wild-type, S0.5 value, Hill coefficient 3.5, pH 8.0, temperature not specified in the publication); 15.5 mM for 2-oxoglutarate (mutant C415S, S0.5 value, Hill coefficient 4.9, pH 8.0, temperature not specified in the publication); 25.1 mM for 2-oxoglutarate (wild-type inactivated by 2-hydroxyethyl disulfide, S0.5 value, Hill coefficient 2.4, pH 8.0, temperature not specified in the publication); 28.6 mM for L-glutamate (mutant C141S, pH 9.3, temperature not specified in the publication); 30.9 mM for L-glutamate (recombinant wild-type, pH 9.3, temperature not specified in the publication); 34.6 mM for L-glutamate (wild-type, pH 9.3, temperature not specified in the publication); 36.8 mM for L-glutamate (mutant C415S, pH 9.3, temperature not specified in the publication); 49.8 mM for L-glutamate (wild-type inactivated by 2-hydroxyethyl disulfide, S0.5 value, Hill coefficient 1.9, pH 9.3, temperature not specified in the publication)
Variants: C141S (reductive amination activity of C141S alone is insensitive to treatment with 2-hydroxyethyl disulfide); C415S (mutant loses its reductive amination activity in a manner very similar to the native enzyme)
Cloning: expression in Escherichia coli

Hou, W.; Lu, S.; Zhao, H.; Yu, Y.; Xu, H.; Yu, B.; Su, L.; Lin, C.; Ruan, B.H. Propylselen inhibits cancer cell growth by targeting glutamate dehydrogenase at the NADP+ binding site (2019), Biochem. Biophys. Res. Commun., 509, 262-267 .
Organisms: Escherichia coli
Protein: gdhA (P00370)
Natural substrates and products: L-glutamate + H2O + NADP+ <=> 2-oxoglutarate + NH3 + NADPH + H+
Cofactors: NADP+ (P320 and C321 are both important for NADP+ binding); NADPH
Inhibitors (-): ebselen; epigallocatechingallate (EGCG); propylselen (inhibits glutamate dehydrogenase by binding at the NADP+ binding site. No inhibition of enzyme mutant P320A)
Ki: inhibition kinetics for propylselen, ebselen, and EGCG, overview
IC50: 0.000202 mM for epigallocatechingallate (pH 8.0, 22°C, recombinant mutant C321A, 2.5 mm Glu); 0.000202 mM for epigallocatechingallate (pH 8.0, 22°C, recombinant mutant P320A, 2.5 mm Glu); 0.000204 mM for epigallocatechingallate (pH 8.0, 22°C, recombinant wild-type enzyme, at 2.5 mm Glu); 0.00026 mM for ebselen (pH 8.0, 22°C, recombinant mutant K341L, 2.5 mm Glu); 0.000333 mM for epigallocatechingallate (pH 8.0, 22°C, recombinant mutant K341L, 2.5 mm Glu); 0.000469 mM for propylselen (pH 8.0, 22°C, recombinant wild-type enzyme, 2.5 mm Glu); 0.0005 mM for ebselen (pH 8.0, 22°C, recombinant wild-type enzyme, 2.5 mm Glu); 0.000585 mM for propylselen (pH 8.0, 22°C, recombinant mutant K341L, 2.5 mm Glu); 0.0016 mM for ebselen (pH 8.0, 22°C, recombinant mutant C321A, 2.5 mm Glu); 0.00189 mM for propylselen (pH 8.0, 22°C, recombinant mutant C321A, 2.5 mm Glu); 0.00274 mM for ebselen (pH 8.0, 22°C, recombinant mutant P320A, 2.5 mm Glu)
KM: 0.07 mM for NADP+ (pH 8.0, 22°C, recombinant wild-type enzyme); 0.13 mM for NADP+ (pH 8.0, 22°C, recombinant mutant K341L); 0.15 mM for NADP+ (pH 8.0, 22°C, recombinant mutant C321A); 0.24 mM for L-glutamate (pH 8.0, 22°C, recombinant mutant K341L); 0.3 mM for NADP+ (pH 8.0, 22°C, recombinant mutant P320A); 0.45 mM for L-glutamate (pH 8.0, 22°C, recombinant wild-type enzyme); 0.6 mM for L-glutamate (pH 8.0, 22°C, recombinant mutant C321A); 0.9 mM for L-glutamate (pH 8.0, 22°C, recombinant mutant P320A)
kcat: 6.7 s-1 for L-glutamate (pH 8.0, 22°C, recombinant mutant C321A); 8.8 s-1 for NADP+ (pH 8.0, 22°C, recombinant mutant C321A); 9.2 s-1 for NADP+ (pH 8.0, 22°C, recombinant mutant P320A); 9.6 s-1 for L-glutamate (pH 8.0, 22°C, recombinant mutant P320A); 16.7 s-1 for NADP+ (pH 8.0, 22°C, recombinant wild-type enzyme); 17.1 s-1 for L-glutamate (pH 8.0, 22°C, recombinant wild-type enzyme); 19.6 s-1 for L-glutamate (pH 8.0, 22°C, recombinant mutant K341L); 20.4 s-1 for NADP+ (pH 8.0, 22°C, recombinant mutant K341L)
kcat/KM: 10.67 mM-1 s-1 for L-glutamate (pH 8.0, 22°C, recombinant mutant P320A); 11.17 mM-1 s-1 for L-glutamate (pH 8.0, 22°C, recombinant mutant C321A); 30.67 mM-1 s-1 for NADP+ (pH 8.0, 22°C, recombinant mutant P320A); 38 mM-1 s-1 for L-glutamate (pH 8.0, 22°C, recombinant wild-type enzyme); 58.67 mM-1 s-1 for NADP+ (pH 8.0, 22°C, recombinant mutant C321A); 81.67 mM-1 s-1 for L-glutamate (pH 8.0, 22°C, recombinant mutant K341L); 156.9 mM-1 s-1 for NADP+ (pH 8.0, 22°C, recombinant mutant K341L); 238.6 mM-1 s-1 for NADP+ (pH 8.0, 22°C, recombinant wild-type enzyme)
Function: malfunction (propylselen inhibits cancer cell growth by targeting glutamate dehydrogenase at the NADP+ binding site); P320 and C321 are both important for NADP+ binding
Variants: C321A (site-directed mutagenesis, the mutant shows reduced NADP-related GDH activity, the mutation causes a greater than a 2fold drop in Vmax and more than a 2fold increase in Km for NADP+); K341L (site-directed mutagenesis, the mutant shows reduced NADP-related GDH activity compared to wild-type); P320A (site-directed mutagenesis, the mutant shows reduced NADP-related GDH activity, the mutation causes a greater than a 2fold drop in Vmax and more than a 2fold increase in Km for NADP+. The mutant is not inhibited by propylselen)
Subunits: homohexamer
pH optimum: 8 (assay at)
Temperature optimum: 22 °C (assay at room temperature)
Cloning: gene gdhA, recombinant expression of His-tagged wild-type and mutant enzymes in Escherichia coli strain BL21(DE3)
Purification: recombinant His-tagged wild-type and mutant enzymes from Escherichia coli strain BL21(DE3) by nickel affinity chromatography
Names used: GDH; GdhA

Li, N.; Wang, W.; Zeng, X.; Liu, M.; Li, M.; Li, C.; Wang, M. Crystal structure of glutamate dehydrogenase 3 from Candida albicans (2021), Biochem. Biophys. Res. Commun., 570, 15-20 .
Organisms: Candida albicans, Candida albicans ATCC MYA-2876
Protein: GDH3 (A0A1D8PMH8) (isoform GDH3) [Candida albicans, Candida albicans ATCC MYA-2876]
Subunits: hexamer (6 * 52800, calculated from sequence of His-tagged recombinant protein) [Candida albicans]
Molecular weight: 330000 Da (gel filtration) [Candida albicans]
Crystal structure: structures of Gdh3 and its complex with 2-oxoglutarate and NADPH. Gdh3 exists as a hexamer, with each subunit containing two domains. The substrate and coenzyme bind in the cleft between the two domains and their binding induces a conformational change [Candida albicans]
Cloning: expression in Escherichia coli [Candida albicans]
Names used: GDH3 [Candida albicans]

Du, C.Q.; Lin, J.Z.; Dong, L.A.; Liu, C.; Tang, D.Y.; Yan, L.; Chen, M.D.; Liu, S.; Liu, X.M. Overexpression of an NADP(H)-dependent glutamate dehydrogenase gene, TrGDH, from Trichurus improves nitrogen assimilation, growth status and grain weight per plant in rice (2019), Breed. Sci., 69, 429-438 .
Organisms: Trichurus sp.
Natural substrates and products: L-glutamate + H2O + NADP+ <=> 2-oxoglutarate + NH3 + NADPH + H+
Cofactors: NADP+ (beta-NADP+); NADPH (beta-NADPH)
KM: Lineweaver-Burk kinetics; 1.48 mM for NH3 (pH 8.0, 25°C, recombinant enzyme)
Variants: overexpression of an NADP(H)-dependent glutamate dehydrogenase gene, TrGDH, from Trichurus sp. improves nitrogen assimilation, growth status, and grain weight per plant in rice, phenotype, overview. Compared with the rice GDH (OsGDH4), TrGDH exhibits higher affinity for NH4+
pH optimum: 8 (assay at, reductive amination reaction)
Temperature optimum: 25 °C (assay at, reductive amination reaction)
Cloning: TrGDH, DNA and amino acid sequence determination and analysis, phylogenetic analysis, recombinant FLAG-tagged enzyme expression in Oryza sativa cv. Kitaake under control of the 35S CaMV 35S promoter, semiquantitative RT-PCR and quantitative real-time PCR enzyme expression analysis
Application: agriculture (enzyme TrGDH is a promising candidate gene for maintaining or improving yields in crop plants via genetic engineering); biotechnology (enzyme TrGDH is a promising candidate gene for maintaining or improving yields in crop plants via genetic engineering)
Names used: NADP(H)-dependent glutamate dehydrogenase; NADP(H)-GDH; TrGDH

Sato, K.; Kamijo, T.; Takahashi, S.; Sato, T. Comparison of NAD with NADP-dependent glutamate dehydrogenase, and CNT with rGO-modified electrodes, for the construction of glutamate sensors (2018), Electroanalysis, 30, 2237-2240 .
Organisms: Proteus sp. G4468
Protein: A0A845TU58
Application: analysis (preparation of glutamate sensors using NAD- and NADP-dependent glutamate dehydrogenase (GDH). Glutamate is determined from the anodic oxidation current of NADH and NADPH generated by the enzymatic reaction of GDH. Enzymes are deposited separately on carbon nanotube and reduced graphene oxide-modified glassy carbon electrodes)
Names used: GW612_14215

Pathan, E.K.; Ghormade, V.; Panwar, S.L.; Prasad, R.; Deshpande, M.V. Molecular studies of NAD- and NADP-glutamate dehydrogenases decipher the conundrum of yeast-hypha dimorphism in zygomycete Benjaminiella poitrasii (2019), FEMS Yeast Res., 19, foz074 .
Organisms: Benjaminiella poitrasii
Protein: A0A385P597, A0A385P5J9
Natural substrates and products: L-glutamate + H2O + NADP+ <=> 2-oxoglutarate + NH3 + NADPH + H+
Cofactors: NADP+; NADPH
Function: evolution (the BpNADPGDH I and II sequences from Benjaminiella poitrasii include the three typical motifs of the family I hexameric GDHs: 84 PSVNL88, 92KFLGFEQ98 and 184RPEATGY/F 190. One of the conserved regions in the sequences includes the putative NADP-binding motif GSGNVAQYAALKVIELG, located between the residues 219 and 235. BpNADPGDH I and BpNADPGDH II share 70% homology with each other, and BpNADPGDH I and BpNADPGDH II give over 70% identity scores with fungal NADP-dependent GDHs)
Source tissue: hypha; analysis of the change in NADP-GDH activity during Y-H transition, overview; analysis of the changein NADP-GDH activity during Y-H transition, overview; yeast form
Variants: generation of a BpNADPGDH II deletion mutant of Benjaminiella poitrasii (DELTAnadpgdh II::HygR) via Agrobacterium-mediated transformation of the BpNADPGDH II disruption cassette
Temperature optimum: 22 °C (assay at room temperature)
Cloning: gene gdh1, DNA and amino acid sequence determination and analysis, phylogenetic analysis, quantitative RT-PCR enzyme expression analysis, recombinant expression in the monomorphic mutant Y-5 of Benjaminiella poitrasii and in human-pathogenic, non-dimorphic Candida glabrata, expression of BpNADPGDH I does not show any change in morphology of Candida glabrata; gene gdh3, DNA and amino acid sequence determination and analysis, phylogenetic analysis, quantitative RT-PCR enzyme expression analysis, recombinant expression in the monomorphic mutant Y-5 of Benjaminiella poitrasii and in human-pathogenic, non-dimorphic Candida glabrata, the transformation with hyphal form specific BpNADPGDH II gene leads to germ tube formation in Candida glabrata under normal growth conditions
Names used: BpNADPGDH I; BpNADPGDH II; GDH1; GDH3; H-form specific BpNADPGDH II; NADP-GDH; NADP-glutamate dehydrogenase; Y-form specific BpNADPGDH I

Mara, P.; Fragiadakis, G.S.; Gkountromichos, F.; Alexandraki, D. The pleiotropic effects of the glutamate dehydrogenase (GDH) pathway in Saccharomyces cerevisiae (2018), Microb. Cell Fact., 17, 170 .
Organisms: Saccharomyces cerevisiae, Saccharomyces cerevisiae ATCC 204508
Protein: GDH1 (P07262), GDH3 (P39708) [Saccharomyces cerevisiae, Saccharomyces cerevisiae ATCC 204508]
Natural substrates and products: L-glutamate + H2O + NADP+ <=> 2-oxoglutarate + NH3 + NADPH + H+ [Saccharomyces cerevisiae, Saccharomyces cerevisiae ATCC 204508]
Cofactors: NADP+ [Saccharomyces cerevisiae]; NADPH [Saccharomyces cerevisiae]
Function: malfunction (contradictory roles of GDH1 and GDH2 (EC 1.4.1.2) in cold-growth defects in yeast strains. Concurrent ectopic overexpression of GDH1 and GDH2 compensate the observed accumulation of ROS. Specifically, glutamate can prevent cold-induced ROS accumulation through the synthesis of glutathione that requires glutamate as a precursor molecule and serves in ROS removal. The role of Gdh1p in transcriptional silencing is crucial through the proteolysis of H3 histone in yeast (H3-clipping in the N-tail). GDH1 deletion leads to decreased binding of Sir2 protein on the telomeres, causing elevated transcript levels of genes affected by the loss of the SIR complex. Upon GDH1 deletion, the elevated levels of 2-oxoglutarate, and not those of NADH, result in the observed telomeric silencing defects. Upon GDH1 deletion, a highly derepressed expression of DAL5, a NCR-sensitive gene that requires both Gat1 and Gln3 for its expression, is observed. GDH1 deletion causes ammonium accumulation, but surprisingly does not affect the subcellular distribution and the concentrations of glutamine as well as glutamate) [Saccharomyces cerevisiae]; metabolism (in Saccharomyces cerevisiae glutamate can be synthesized from 2-oxoglutarate and ammonium through the action of NADP-dependent glutamate dehydrogenase isozymes Gdh1 and Gdh3. Gdh1 and Gdh3 are evolutionarily adapted isoforms and cover the anabolic role of the GDH-pathway, role and function of the GDH pathway in glutamate metabolism, overview. The pleiotropic effects of GDH pathway in yeast biology highlight the importance of glutamate homeostasis in vital cellular processes. Isozyme Gdh1 is the primary (hyperbolic) NADP-GDH enzyme and isozyme Gdh3 the cooperative NADP-GDH enzyme in the GDH pathway of Saccharomyces cerevisiae. The constant expression of GDH1 implies that its transcription proceeds normally during the different growth phases including the diauxic shift, when yeast cells reprogram their metabolism to enter the respiration phase. But during the post-diauxic shift, the Gdh1p/Gdh3p ratio decreases and most of the NADP-GDH activity is attributed to Gdh3p. The decrease of the NADP-GDH activity in ethanol growing cells was initially referred to be controlled through post-translational modifications that can modulate the proportion of Gdh1p versus Gdh3p monomers that constitute the NADP-GDH pool. Synthesis of glutamate occurs through the action of NADP-GDH (encoded by GDH1 and GDH3 genes). NAD-GDH activity (encoded by GDH2, EC 1.4.1.2) is responsible for glutamate degradation and release of ammonium and 2-oxoglutarate) [Saccharomyces cerevisiae]; physiological function (isozyme Gdh1 is the primary (hyperbolic) NADP-GDH enzyme and isozyme Gdh3 the cooperative NADP-GDH enzyme in the GDH pathway of Saccharomyces cerevisiae. The allosteric regulation of NADP-GDH activity is influenced by 2-oxoglutarate and NADP, and not by small molecules (e.g. GTP, AMP) or amino acids. Role of the GDH path in ROS-mediated apoptosis. GDH2 (EC 1.4.1.2) genetically interacts with GDH3 and controls stress-induced apoptosis. The transcription of GDH3 occurs extensively during the stationary phase. The activity of Gdh3p presents a 20 to 140fold increment when cells are grown under aerobic conditions. Under these conditions the majority of the total NADP-GDH activity is attributed to Gdh3p monomers that can contribute up to 70% to the pool, especially when cells enter or remain in aerobic metabolism for several days. Under acetate/raffinose conditions with ammonia as the only nitrogen source, yeast cells lacking GDH3 gene has a significant impairment in glutamate synthesis. The increase of the NADP-dependent GDH activity observed in gdh1DELTA mutants is presumably due to Gdh3p that seems to play a prominent role in glutamate metabolism under aerobic conditions. Glutamate synthesis under aerobic conditions is insufficient and requires additionally the activity of Gdh1p. The expression of both GDH3 and GDH1 is required to achieve wild-type growth in respiration. The transcriptional regulation of GDH3 is controlled by carbon sources and not by nitrogen catabolite repression as in the case of GDH1. The glucose-repressed expression of GDH3 is attributed to the condensed chromatin organization of its promoter) [Saccharomyces cerevisiae]
Function: physiological function (isozyme Gdh1 is the primary (hyperbolic) NADP-GDH enzyme and isozyme Gdh3 the cooperative NADP-GDH enzyme in the GDH pathway of Saccharomyces cerevisiae. The allosteric regulation of NADP-GDH activity is influenced by 2-oxoglutarate and NADP, and not by small molecules (e.g. GTP, AMP) or amino acids. Role of the GDH path in ROS-mediated apoptosis. Role of GDH1 and GDH2 (EC 1.4.1.2) in glutamate synthesis and its possible implication to oxidation stress defense through the glutathione system. GDH1 regulates chromatin through its catalytic activity. The expression of both GDH3 and GDH1 is required to achieve wild-type growth in respiration. The transcriptional regulation of GDH3 is controlled by carbon sources and not by nitrogen catabolite repression as in the case of GDH1. The regulation of GDH1 under glucose conditions is performed by nitrogen catabolite repressor (NCR)-sensitive activators, Leu3p and activators exclusive for respiratory growth such as the HAP complex that coordinates nuclear and mitochondrial gene expression. Under ethanol conditions, GDH1 derepression is mediated by the Gcn4 and Hap4 transcriptional activators and is amplified by Gln3) [Saccharomyces cerevisiae]
Expression: up-regulated (the regulation of GDH1 under glucose conditions is performed by nitrogen catabolite repressor (NCR)-sensitive activators, Leu3p and activators exclusive for respiratory growth such as the HAP complex that coordinates nuclear and mitochondrial gene expression. Under ethanol conditions, GDH1 derepression is mediated by the Gcn4 and Hap4 transcriptional activators and is amplified by Gln3) [Saccharomyces cerevisiae]
Post-translational modification: phase specific degradation of Gdh1p and its substitution by Gdh3p in the NADP-GDH activity pool seems to be favorable under glucose deprivation [Saccharomyces cerevisiae]; ubiquitination (Gdh1p can be a potential target of ubiquitin attachment. Residue Lys426 in the C-terminal box is essential for the observed stationary-phase-specific degradation of Gdh1p) [Saccharomyces cerevisiae]
Variants: K110L (a naturally occurring mutation responsible for the inactivation of the catalytic site of Gdh1) [Saccharomyces cerevisiae]
Names used: GDH1 [Saccharomyces cerevisiae]; Gdh1p [Saccharomyces cerevisiae]; GDH3 [Saccharomyces cerevisiae]; Gdh3p [Saccharomyces cerevisiae]; glutamate dehydrogenase 1 [Saccharomyces cerevisiae]; glutamate dehydrogenase 3 [Saccharomyces cerevisiae]; NADP-dependent glutamate dehydrogenase 1 [Saccharomyces cerevisiae]; NADP-dependent glutamate dehydrogenase 2 [Saccharomyces cerevisiae]; NADP-GDH 1 [Saccharomyces cerevisiae]; NADP-GDH 2 [Saccharomyces cerevisiae]

Han, T.; Cannon, R.; Gallo, S.; Villas-Boas, S. A metabolomic study of the effect of Candida albicans glutamate dehydrogenase deletion on growth and morphogenesis (2019), NPJ Biofilms Microbiomes, 5, 13 .
Organisms: Candida albicans, Candida albicans ATCC MYA-2876
Protein: GDH3 (A0A1D8PMH8) (isoform GDH3) [Candida albicans, Candida albicans ATCC MYA-2876]
Function: physiological function (the gdh3/gdh3 mutant is able to grow on either arginine or proline as a sole carbon and nitrogen source, but the strain is locked in the yeast morphology in proline-containing medium. In proline medium, the gdh3/gdh3 mutant strain fails to form filaments, whilst the wild-type develops hyphae. Different concentrations of ATP, NAD+, NADH, NAPD+, NADPH, as well as 62 other metabolites, and 19 isotopically labelled are found metabolites between the mutant and the wild-type strains) [Candida albicans]
Names used: GDH3 [Candida albicans]

Xian, L.; Zhang, Y.; Cao, Y.; Wan, T.; Gong, Y.; Dai, C.; Ochieng, W.A.; Nasimiyu, A.T.; Li, W.; Liu, F. Glutamate dehydrogenase plays an important role in ammonium detoxification by submerged macrophytes (2020), Sci. Total Environ., 722, 137859 .
Organisms: Myriophyllum spicatum, Potamogeton lucens
Protein: collected from Erhai Lake, a freshwater lake on the Yunnan-Guizhou Plateau, southwest China, ammonium-tolerant species [Myriophyllum spicatum]; ammonium-sensitive species [Potamogeton lucens]
Natural substrates and products: L-glutamate + H2O + NADP+ <=> 2-oxoglutarate + NH3 + NADPH + H+ [Myriophyllum spicatum, Potamogeton lucens]
Cofactors: NADP+ [Myriophyllum spicatum, Potamogeton lucens]; NADPH [Myriophyllum spicatum, Potamogeton lucens]
Metals and ions: Ca2+ (required) [Myriophyllum spicatum, Potamogeton lucens]
Activators (+): NH4+ (the activity of glutamate dehydrogenase (GDH) in the ammonium-tolerant species Myriophyllum spicatum leaves performs a dose-response curve (increase of 103% for NADPH-dependent GDH) with the [NH4+-N] increasing from 0 to 100 mg/l while glutamine synthetase (GS) activity slightly changes. Compared to that, for the ammonium-sensitive species, Potamogeton lucens, the activity of GDH records no major changes, while the GS increases slightly (17%)) [Myriophyllum spicatum, Potamogeton lucens]
Specific activity: 0.029-0.059 µmol/min/mg (pH 8.2, 30°C) [Myriophyllum spicatum]
Function: metabolism (the enzyme is involved in the ammonium assimilation mechanism in submerged macrophytes, ammonium detoxification mechanism in ammonium-tolerant species, overview) [Myriophyllum spicatum, Potamogeton lucens]; physiological function (in practical water restoration by aquatic plants, the alternative pathway of GDH is more important than the pathway catalyzed by GS in determining the tolerance of submerged macrophytes to high ammonium concentration. Both NADH-dependent (EC 1.4.1.2) and NADPH-dependent GDH show species-dependent variation, in the ammonium-tolerant species, Myriophyllum spicatum, there is a dose-response curve (from 49.46 to 132.99 nmol/min/mg protein for NADH-dependent GDH and 28.98 to 58.67 nmol/min/mg protein for NADPH-GDH), but in the ammonium-sensitive species, Potamogeton lucens, there is little change in activity) [Myriophyllum spicatum, Potamogeton lucens]; physiological function (the activity of glutamate dehydrogenase in the ammonium-tolerant species Myriophyllum spicatum leaves increases 169% for NADH-dependent GDH and 103% for NADPH-dependent GDH with the [NH4+-N] increasing from 0 to 100 mg/l, performing a dose-response curve while glutamine synthetase activity slightly changes) [Myriophyllum spicatum]
Source tissue: leaf [Myriophyllum spicatum, Potamogeton lucens]; shoot [Myriophyllum spicatum, Potamogeton lucens]
pH optimum: 8.2 (reductive amination reaction, assay at) [Myriophyllum spicatum, Potamogeton lucens]
Temperature optimum: 30 °C (reductive amination reaction, assay at) [Myriophyllum spicatum, Potamogeton lucens]
Names used: NADPH-dependent GDH [Myriophyllum spicatum, Potamogeton lucens]

Trotter, P.J.; Juco, K.; Le, H.T.; Nelson, K.; Tamayo, L.I.; Nicaud, J.M.; Park, Y.K. Glutamate dehydrogenases in the oleaginous yeast Yarrowia lipolytica (2020), Yeast, 37, 103-115 .
Organisms: Yarrowia lipolytica, Yarrowia lipolytica CLIB 122, Yarrowia lipolytica E 150
Protein: YALI0_F17820g (Q6C1A9) (YALI0_F17820g (Q6C1A9): isoform GDH1) [Yarrowia lipolytica, Yarrowia lipolytica CLIB 122]; YALI0_F17820g (Q6C1A9) [Yarrowia lipolytica E 150]
Natural substrates and products: L-glutamate + H2O + NADP+ <=> 2-oxoglutarate + NH3 + NADPH + H+ [Yarrowia lipolytica, Yarrowia lipolytica CLIB 122, Yarrowia lipolytica E 150]
Substrates and products: 2-oxoglutarate + NH3 + NADPH + H+ -> L-glutamate + H2O + NADP+ [Yarrowia lipolytica, Yarrowia lipolytica CLIB 122, Yarrowia lipolytica E 150]
Cofactors: NADP+ [Yarrowia lipolytica]; NADPH [Yarrowia lipolytica]
Function: metabolism (YALI0F17820g (ylGDH, EC 1.4.1.4) encodes a NADP-dependent GDH whereas YALI0E09603g (ylGDH2, EC 1.4.1.2) encodes a NAD-dependent GDH enzyme. The activity encoded by these two genes accounts for all measurable GDH activity in Yarrowia lipolytica. Levels of the two enzyme activities are comparable during logarithmic growth on rich medium, but the NADP-ylGDH1p enzyme activity is most highly expressed in stationary and nitrogen starved cells by 3fold to 12fold compared to NAD-ylGDH2p. Replacement of ammonia with glutamate causes a decrease in NADP-ylGdh1p activity, whereas NAD-ylGdh2p activity is increased. When glutamate is both carbon and nitrogen sources, the activity of NAD-ylGDH2p becomes dominant up to 18fold compared with that of NADP-ylGDH1p. ylGDH1 and ylGDH2 are functionally not interchangeable) [Yarrowia lipolytica]; physiological function (gene YALI0F17820g (GDH1) encodes a NADP?dependent GDH whereas YALI0E09603g (GDH2) encodes a NAD-dependent GDH enzyme. The activity encoded by these two genes accounts for all measurable GDH activity in Yarrowia lipolytica. NADP-GDH1 enzyme activity is most highly expressed in stationary and nitrogen starved cells. NADP-Gdh1 is required for efficient nitrogen assimilation. GDH1 and GDH2 are not interchangeable) [Yarrowia lipolytica]; physiological function (glutamate dehydrogenases (GDHs) are fundamental to cellular nitrogen and energy balance. NADP-ylGdh1p is required for efficient nitrogen assimilation. Glutamate dehydrogenase (GDH) activity in gdh-null Saccharomyces cerevisiae mutant cells is restored by introduction of YALI0F17820g (ylGDH1) or YALI0E09603g (ylGDH2, EC 1.4.1.2) from Yarrowia lipolytica) [Yarrowia lipolytica]
Expression: down-regulated (replacement of ammonia with glutamate in growth medium causes a decrease in NADP-ylGdh1p activity) [Yarrowia lipolytica]; up-regulated (during logarithmic growth on rich medium, the NADP-ylGDH1p enzyme activity is most highly expressed and induced in stationary and nitrogen starved cells by 3fold to 12fold) [Yarrowia lipolytica]
Source tissue: the NADP-ylGDH1p enzyme activity is most highly expressed in stationary and nitrogen starved cells [Yarrowia lipolytica]
Variants: YALI0F17820g gene deletion followed by growth on different carbon and nitrogen sources, and enzyme overvexpression. Disruption of ylGDH1 and ylGDH2 (gdh1DELTA gdh2DELTA) completely abolishes both NADP- and NAD-GDH activities [Yarrowia lipolytica]
Cloning: expression in GDH-deficient Saccharomyces cerevisiae [Yarrowia lipolytica]; gene YALI0F17820g, cloned from strain INAG34815, sequence comparisons, recombinant expression in gdh-null Saccharomyces cerevisiae, recombinant overexpression in Yarrowia lipolytica strain under control of the constitutive TEF promoter using the JMP62 expression vectors. GDH activities in Yarrowia lipolytica are differentially expressed, overview [Yarrowia lipolytica]
Names used: NADP-dependent GDH [Yarrowia lipolytica]; NADP-ylGdh1p [Yarrowia lipolytica]; YALI0F17820g [Yarrowia lipolytica]; ylGDH1 [Yarrowia lipolytica]